L-isoleucine biosynthesis in Rhodopseudomonas palustris (strain BisA53)

Class: Amino-acid biosynthesis

Sub-pathway: L-isoleucine from 2-oxobutanoate
Step 2 of 4: Ketol-acid reductoisomerase (NADP(+)), gene ilvC (RPE_2195), UniProt Q07PJ7, EC 1.1.1.86
  (2R)-2,3-dihydroxy-3-methylbutanoate + NADP(+) = (2S)-2-acetolactate + NADPH + H(+) [RHEA:22068]
  (2R,3R)-2,3-dihydroxy-3-methylpentanoate + NADP(+) = (S)-2-ethyl-2-hydroxy-3-oxobutanoate + NADPH + H(+) [RHEA:13493]
  Cofactors: Mg(2+)
  Function: Involved in the biosynthesis of branched-chain amino acids (BCAA). Catalyzes an alkyl-migration followed by a ketol-acid reduction of (S)-2-acetolactate (S2AL) to yield (R)-2,3-dihydroxy-isovalerate. In the isomerase reaction, S2AL is rearranged via a Mg-dependent methyl migration to produce 3-hydroxy-3-methyl-2-ketobutyrate (HMKB). In the reductase reaction, this 2-ketoacid undergoes a metal-dependent reduction by NADPH to yield (R)-2,3-dihydroxy-isovalerate.
  Evidence for the pathway: by sequence model
Step 3 of 4: Dihydroxy-acid dehydratase, gene ilvD (RPE_4363), UniProt Q07IE7, EC 4.2.1.9
  (2R)-2,3-dihydroxy-3-methylbutanoate => 3-methyl-2-oxobutanoate + H2O [RHEA:24809]
  (2R,3R)-2,3-dihydroxy-3-methylpentanoate => (S)-3-methyl-2-oxopentanoate + H2O [RHEA:27694]
  Cofactors: [2Fe-2S] cluster, Mg(2+)
  Function: Functions in the biosynthesis of branched-chain amino acids. Catalyzes the dehydration of (2R,3R)-2,3-dihydroxy-3-methylpentanoate (2,3-dihydroxy-3-methylvalerate) into 2-oxo-3-methylpentanoate (2-oxo-3-methylvalerate) and of (2R)-2,3-dihydroxy-3-methylbutanoate (2,3-dihydroxyisovalerate) into 2-oxo-3-methylbutanoate (2-oxoisovalerate), the penultimate precursor to L-isoleucine and L-valine, respectively.
  Evidence for the pathway: by sequence model
